MNXR105881: Y+LAT2 Utilized transport

Reaction: L-histidine (MNXM1107769) [side 1] + L-asparagine (MNXM1107821) [side 2] + Na(+) (MNXM27) [side 2] = L-histidine (MNXM1107769) [side 2] + L-asparagine (MNXM1107821) [side 1] + Na(+) (MNXM27) [side 1]
Mass and charge balanced. Transport between compartments.

The same reaction in each source database:
- BiGG r1970 (Y+LAT2 Utilized transport): L-Asparagine [cytosol] + Sodium [cytosol] + L-Histidine [extracellular] = L-Histidine [cytosol] + L-Asparagine [extracellular] + Sodium [extracellular]
- VMH r1970: Sodium [extracellular] + L-asparagine [extracellular] + L-histidine [cytosol] => Sodium [cytosol] + L-asparagine [cytosol] + L-histidine [extracellular]
